Vascular endothelial growth factor receptor 2 (gene KDR, UniProt P35968, HMDBP01272, locus 4q11-q12); also called CD309 antigen, FLK-1, Fetal liver kinase 1, Kinase insert domain receptor, Protein-tyrosine kinase receptor flk-1, VEGFR-2

Organism: Homo sapiens
Type: enzyme
EC: 2.7.10.1
Location: Membrane; Single-pass type I membrane protein
General function: Involved in protein kinase activity
Specific function: Receptor for VEGF or VEGFC. Has a tyrosine-protein kinase activity. The VEGF-kinase ligand/receptor signaling system plays a key role in vascular development and regulation of vascular permeability. In case of HIV-1 infection, the interaction with extracellular viral Tat protein seems to enhance angiogenesis in Kaposi's sarcoma lesions
Domains: Pkinase_Tyr (PF07714), I-set (PF07679), V-set (PF07686)

Pathways:
Bevacizumab Action Pathway (SMP00420); Vatalanib Action Pathway (SMP00421)

Associated metabolites:
Adenosine triphosphate; ADP; Sorafenib (PMID 16418310, 16446323, 16503817, 16757355, 16824050); Sunitinib (PMID 12538485, 12873999, 14753710, 16418310, 16533791, 11752352); Diacylglycerol

Gene Ontology:
Component: membrane; integral to plasma membrane; integral to membrane; intrinsic to membrane; membrane part; cell part
Function: binding; protein kinase activity; purine nucleoside binding; protein tyrosine kinase activity; transmembrane receptor protein tyrosine kinase activity; growth factor binding; vascular endothelial growth factor receptor activity; catalytic activity; nucleoside binding; adenyl nucleotide binding; adenyl ribonucleotide binding; atp binding; kinase activity; protein binding; transferase activity; transferase activity, transferring phosphorus-containing groups
Process: protein amino acid phosphorylation; cellular metabolic process; enzyme linked receptor protein signaling pathway; transmembrane receptor protein tyrosine kinase signaling pathway; vascular endothelial growth factor receptor signaling pathway; metabolic process; signaling pathway; phosphate metabolic process; signaling; cell surface receptor linked signaling pathway; phosphorylation; phosphorus metabolic process

References:
PMID 18083107, PMID 16959974, PMID 17344846, PMID 11807987, PMID 1656371, PMID 7559454, PMID 1417831, PMID 10590123, PMID 15026417, PMID 19136612, PMID 10368301, PMID 15837294, PMID 17253678, PMID 18529047, PMID 18931684